Caption: Fluorescence-based monitoring of Sec-secretion stress in C. glutamicum and detection of secreted target protein by the split GFP assay. The overproduction of secretory proteins promotes accumulation of incompletely or misfolded proteins at the membrane-cell envelope interface. To alleviate this secretion stress, cells typically respond by the upregulation of the extra-cytoplasmic protease HtrA, which is able to degrade the misfolded proteins at the trans-side of the cytoplasmic membrane (CM). In C. glutamicum, a two-component system consisting of a sensory kinase (SK) and a response regulator (RR) is likely involved in regulation of expression of the adjacent htrA gene (). In the C. glutamicum K9 biosensor strain, the htrA gene has been replaced by the eyfp gene, while leaving the htrA signal transduction pathway intact. The fluorescent reporter strain allows the monitoring of Sec-dependent secretion of recombinant proteins in a dose-dependent manner (). The actual mechanism(s) and protein systems facilitating the transport of proteins across the mycolic acid outer membrane (OM) of C. glutamicum still remain an enigma. For detection of the target protein in the extracellular medium, we adapted the split GFP technology (; ) that previously had been adopted to monitor recombinant protein secretion in B. subtilis (). For this purpose, the eleventh β-sheet of GFP, is fused via a flexible linker to the C-terminus of the target protein (in our studies the model enzyme cutinase). The non-fluorescent detector GFP, which lacks eleventh β-sheet (GFP1-10) is produced separately in E. coli and purified from inclusion bodies. Combining the GFP11-tagged protein with the detector GFP1-10 enables reconstitution of functional fluorescent GFP. Subsequent measurement of the split GFP fluorescence allows detection and quantification of the secreted target protein. The white box indicates the signal peptide (SP); the green box indicates the GFP11-tag; SPase, signal peptidase.
Paper: Biosensor-Based Optimization of Cutinase Secretion by Corynebacterium glutamicum. Patrick J. Bakkes, et al. Front Microbiol. 2021;12:750150. PMC8581548, F1
Pathway figure: Biosensor-Based Optimization of Cutinase Secretion by Corynebacterium glutamicum
